L-histidine degradation into L-glutamate in Danio rerio (Zebrafish) (Brachydanio rerio)

Class: Amino-acid degradation

Sub-pathway: N-formimidoyl-L-glutamate from L-histidine
Step 3 of 3: Probable imidazolonepropionase, gene amdhd1, UniProt Q7SXK5, EC 3.5.2.7
  4-imidazolone-5-propanoate + H2O = N-formimidoyl-L-glutamate [RHEA:23660]
  Cofactors: Zn(2+), Fe(3+)
